MNXR155673: DAPAL 1

Reaction: pyruvate (MNXM23) + NH4(+) (MNXM729302) = 3-aminoalanine (MNXM741395) + H2O (WATER)
Not balanced or not checked.
Compounds:
- pyruvate (MNXM23; chebi:15361), C3H3O3, charge -1, SMILES CC(=O)C(=O)[O-]
- NH4(+) (MNXM729302; chebi:28938), H4N, charge 1, SMILES [H][N+]([H])([H])[H]
- 3-aminoalanine (MNXM741395; chebi:18383), C3H8N2O2, charge 0, SMILES NCC(N)C(=O)O
- H2O (WATER; mnx:WATER), H2O, charge 0, SMILES [H]O[H]

The same reaction in each source database:
- BiGG DAPAL_1 (DAPAL 1): Ammonium + Pyruvate = 2,3-diaminopropionate + H2O H2O
